Amino sugar and nucleotide sugar metabolism in Staphylococcus aureus
Subsystem of Staphylococcus aureus N315 (BioModels MODEL2007150001), a genome-scale metabolic model of Staphylococcus aureus. It holds 33 reactions and 28 genes.
The model assigns no subsystems; reactions are grouped by the KEGG pathway of their KEGG reaction, so a group may be only a fragment of its pathway.

1. UDP-N-acetylmuramate:NADP+ oxidoreductase (R03191), EC 1.3.1.98
   UDP-N-acetylmuramate + NAD+ ⇌ UDP-N-acetyl-3-(1-carboxyvinyl)-D-glucosamine + NADH  (cytosol)
   Genes: SA0693

2. UDP-N-acetylmuramate:NADP+ oxidoreductase (R03192), EC 1.3.1.98
   UDP-N-acetylmuramate + NADP+ ⇌ UDP-N-acetyl-3-(1-carboxyvinyl)-D-glucosamine + NADPH + H+  (cytosol)
   Genes: SA0693

3. Phosphoenolpyruvate:UDP-N-acetyl-D-glucosamine (R00660), EC 2.5.1.7
   Phosphoenolpyruvate + UDP-N-acetyl-alpha-D-glucosamine ⇌ UDP-N-acetyl-3-(1-carboxyvinyl)-D-glucosamine + Orthophosphate  (cytosol)
   Genes: SA1902 or SA1926

4. Acetyl-CoA:D-glucosamine-1-phosphate N-acetyltransferase (R05332), EC 2.3.1.157
   Acetyl-CoA + alpha-D-Glucosamine 1-phosphate ⇌ CoA + N-Acetyl-D-glucosamine 1-phosphate  (cytosol)
   Genes: SA0457

5. ATP:alpha-D-glucose 6-phosphotransferase (R01786), EC 2.7.1.1, 2.7.1.2
   ATP + alpha-D-Glucose ⇌ ADP + alpha-D-Glucose 6-phosphate  (cytosol)
   Genes: SA1377

6. Protein-N(pai)-phosphohistidine:sugar N(pai)-phosphotransferase (R02738), EC 2.7.1.199
   Protein N(pi)-phospho-L-histidine + D-Glucose ⇌ Protein histidine + alpha-D-Glucose 6-phosphate  (cytosol)
   Genes: SA0183 or SA0233 or SA2326

7. Protein-N(pai)-phosphohistidine:sugar N(pai)-phosphotransferase (R02630), EC 2.7.1.191
   Protein N(pi)-phospho-L-histidine + D-Mannose ⇌ Protein histidine + D-Mannose 6-phosphate  (cytosol)

8. D-mannose-6-phosphate aldose-ketose-isomerase (R01819), EC 5.3.1.8
   D-Mannose 6-phosphate ⇌ beta-D-Fructose 6-phosphate  (cytosol)
   Genes: SA1945 or SA2435

9. ATP:D-fructose 6-phosphotransferase (R03920), EC 2.7.1.1, 2.7.1.4
   ATP + beta-D-Fructose ⇌ ADP + beta-D-Fructose 6-phosphate  (cytosol)
   Genes: SA1845

10. RXN-6182 (R02740), EC 5.3.1.9
   alpha-D-Glucose 6-phosphate ⇌ beta-D-Fructose 6-phosphate  (cytosol)
   Genes: SA0823

11. D-Mannose 6-phosphate 1,6-phosphomutase (R01818), EC 5.4.2.8
   D-Mannose 6-phosphate ⇌ D-Mannose 1-phosphate  (cytosol)

12. GTP:alpha-D-mannose-1-phosphate guanylyltransferase (R00885), EC 2.7.7.13
   GTP + D-Mannose 1-phosphate ⇌ Diphosphate + GDP-mannose  (cytosol)

13. GDP:D-mannose-1-phosphate guanylyltransferase (R00883), EC 2.7.7.22
   GDP + D-Mannose 1-phosphate ⇌ Orthophosphate + GDP-mannose  (cytosol)

14. Protein-N(pai)-phosphohistidine:sugar N(pai)-phosphotransferase (R02631), EC 2.7.1.-
   Protein N(pi)-phospho-L-histidine + D-Glucosamine ⇌ Protein histidine + D-Glucosamine 6-phosphate  (cytosol)

15. L-Glutamine:D-fructose-6-phosphate aminotransferase (hexose (R00768), EC 2.6.1.16
   L-Glutamine + D-Fructose 6-phosphate ⇌ L-Glutamate + D-Glucosamine 6-phosphate  (cytosol)
   Genes: SA1959

16. N-Acetyl-D-glucosamine-6-phosphate amidohydrolase (R02059), EC 3.5.1.25
   N-Acetyl-D-glucosamine 6-phosphate + H2O ⇌ D-Glucosamine 6-phosphate + Acetate  (cytosol)
   Genes: SA0656

17. D-Glucosamine-6-phosphate ketol-isomerase(deaminating) (R00765), EC 3.5.99.6
   D-Glucosamine 6-phosphate + H2O ⇌ D-Fructose 6-phosphate + Ammonia  (cytosol)
   Genes: SA0527

18. D-Glucosamine 1-phosphate 1,6-phosphomutase (R02060), EC 5.4.2.10
   alpha-D-Glucosamine 1-phosphate ⇌ D-Glucosamine 6-phosphate  (cytosol)
   Genes: SA1965

19. Protein-N(pai)-phosphohistidine:sugar N(pai)-phosphotransferase (R05199), EC 2.7.1.193
   Protein N(pi)-phospho-L-histidine + N-Acetyl-D-glucosamine ⇌ Protein histidine + N-Acetyl-D-glucosamine 6-phosphate  (cytosol)
   Genes: SA1547

20. N-Acetyl-D-glucosamine 6-phosphate 2-epimerase (R02087), EC 5.1.3.9
   N-Acetyl-D-glucosamine 6-phosphate ⇌ N-Acetyl-D-mannosamine 6-phosphate  (cytosol)
   Genes: SA0307

21. alpha-D-Glucose 1-phosphate 1,6-phosphomutase (R00959), EC 5.4.2.2, 5.4.2.5
   D-Glucose 1-phosphate ⇌ alpha-D-Glucose 6-phosphate  (cytosol)
   Genes: SA2279

22. UTP:N-acetyl-alpha-D-glucosamine-1-phosphate uridylyltransferase (R00416), EC 2.7.7.23
   UTP + N-Acetyl-alpha-D-glucosamine 1-phosphate ⇌ Diphosphate + UDP-N-acetyl-alpha-D-glucosamine  (cytosol)
   Genes: SA0457

23. UDP-N-acetyl-D-glucosamine 2-epimerase (R00414), EC 3.2.1.183, 5.1.3.14
   UDP-N-acetyl-alpha-D-glucosamine + H2O ⇌ N-Acetyl-D-mannosamine + UDP  (cytosol)
   Genes: SA0150 or SA0159 or SA1913

24. D-Mannitol:NAD+ 2-oxidoreductase (R01811), EC 4.1.3.3
   N-Acetylneuraminate ⇌ N-Acetyl-D-mannosamine + Pyruvate  (cytosol)
   Genes: SA0304

25. UDP-N-acetyl-D-glucosamine 2-epimerase (R00420), EC 5.1.3.14
   UDP-N-acetyl-alpha-D-glucosamine ⇌ UDP-N-acetyl-D-mannosamine  (cytosol)
   Genes: SA0150 or SA0159 or SA1913

26. UDP-N-acetyl-D-mannosamine:NAD+ 1-oxidoreductase (R03317), EC 1.1.1.336
   UDP-N-acetyl-D-mannosamine + 2 NAD+ + H2O ⇌ UDP-N-acetyl-D-mannosaminouronate + 2 NADH + 2 H+  (cytosol)
   Genes: SA0158

27. D-Mannitol:NAD+ 2-oxidoreductase (R01206), EC 3.2.1.14
   H2O ⇌ N-Acetyl-D-glucosamine  (cytosol)

28. Hexosaminidase (R00022), EC 3.2.1.52
   Chitobiose + H2O ⇌ 2 N-Acetyl-D-glucosamine  (cytosol)

29. [1,4-(N-Acetyl-beta-D-glucosaminyl)]n glycanohydrolase (R02334), EC 3.2.1.14
   H2O ⇌ N-Acetyl-beta-D-glucosaminide  (cytosol)

30. UTP:alpha-D-glucose-1-phosphate uridylyltransferase (R00289), EC 2.7.7.9, 2.7.7.64
   UTP + D-Glucose 1-phosphate ⇌ Diphosphate + UDP-glucose  (cytosol)
   Genes: SA2288

31. UDPglucose:NAD+ oxidoreductase (R00286), EC 1.1.1.22
   UDP-glucose + H2O + 2 NAD+ ⇌ UDP-glucuronate + 2 NADH + H+  (cytosol)

32. UDPglucuronate 5'-epimerase (R01387), EC 5.1.3.12
   UDP-glucuronate ⇌ UDP-L-iduronate  (cytosol)

33. UDPglucose 4-epimerase (R00291), EC 5.1.3.2
   UDP-glucose ⇌ UDP-alpha-D-galactose  (cytosol)
   Genes: SA0123 or SA0148 or SA0157